Ubiquitin E3 ligase (SKP1A, SKP2, CUL1, CKS1B, RBX1)
Homo sapiens, CORUM

Functions: mitotic cell cycle; ubiquitin-dependent protein catabolic process; protein ubiquitination; regulation of cell cycle
Disease: Overexpression of p27 in certain cancer cells prevents DNA replication and tumor formation in nude mice, whereas the loss of p27 has been reported in many human cancers and predicts a poor prognosis in breast, prostate, colon, gastric, lung, and esophageal cancers. In several types of cancers, there is a strong correlation between the loss of p27 and induction of Skp2, a subunit of the SCFSkp2/Cks1 (Skp1, Cul1, Roc1, Skp2, Cks1 complex) ubiquitin E3 ligase that targets p27 for ubiquitination and degradation.
Purification: anti tag coimmunoprecipitation
Reference: PMID 17409098

Subunits (5):
- SKP1 (S-phase kinase associated protein 1): S-phase kinase-associated protein 1
- RBX1 (ring-box 1): E3 ubiquitin-protein ligase RBX1
- CUL1 (cullin 1): Cullin-1
- SKP2 (S-phase kinase associated protein 2): S-phase kinase-associated protein 2
- CKS1B (CDC28 protein kinase regulatory subunit 1B): Cyclin-dependent kinases regulatory subunit 1
